urate(in) + Na(+)(out) = urate(out) + Na(+)(in)
Rhea reaction RHEA:72383

Left side:
- urate [7,9-dihydro-1H-purine-2,6,8(3H)-trione] (inside): CHEBI:17775; formula C5H4N4O3, charge 0; SMILES O=c1[nH]c(=O)c2[nH]c(=O)[nH]c2[nH]1
- Na(+) [sodium(1+)] (outside): CHEBI:29101; formula Na, charge 1; SMILES [Na+]
Right side:
- urate [7,9-dihydro-1H-purine-2,6,8(3H)-trione] (outside): CHEBI:17775; formula C5H4N4O3, charge 0; SMILES O=c1[nH]c(=O)c2[nH]c(=O)[nH]c2[nH]1
- Na(+) [sodium(1+)] (inside): CHEBI:29101; formula Na, charge 1; SMILES [Na+]
Reaction SMILES (left to right): O=C1NC(=O)C2=C(N1)NC(=O)N2.[Na+]>>O=C1NC(=O)C2=C(N1)NC(=O)N2.[Na+]
Status: approved, transport across a membrane, chemically balanced.

Enzymes curated in Swiss-Prot (2 proteins, 2 organisms):
- Mus musculus (Mouse): Slc17a3, Sodium-dependent phosphate transport protein 4 (Q5SZ93; physiological direction left-to-right; experimental; PMID:38641061)
- Homo sapiens (Human): SLC17A3, Sodium-dependent phosphate transport protein 4 (O00476; curator inference; PMID:20810651)

Literature: PMID:20810651
